Multifunctional CCA protein (cca, b3056, UniProt P06961); also called CCA-adding enzyme, tRNA CCA-pyrophosphorylase, tRNA adenylyl-/cytidylyl-transferase, tRNA nucleotidyltransferase, tRNA-NT, 2'-nucleotidase, 2',3'-cyclic phosphodiesterase, Phosphatase

Organism: Escherichia coli K-12 MG1655
EC: 2.7.7.72, 3.1.3.-, 3.1.4.-
Location: Cytoplasmic
General function: Involved in RNA binding
Specific function: Catalyzes the addition and repair of the essential 3'- terminal CCA sequence in tRNAs without using a nucleic acid template. Adds these three nucleotides in the order of C, C, and A to the tRNA nucleotide-73, using CTP and ATP as substrates and producing inorganic pyrophosphate. Also shows highest phosphatase activity in the presence of Ni(2+) and hydrolyzes pyrophosphate, canonical 5'-nucleoside tri- and diphosphates, NADP, and 2'-AMP with the production of Pi. Displays a metal-independent phosphodiesterase activity toward 2',3'-cAMP, 2',3'-cGMP, and 2',3'-cCMP. Without metal or in the presence of Mg(2+), this protein hydrolyzes 2',3'-cyclic substrates with the formation of 2'-nucleotides, whereas in the presence of Ni(2+), it also produces some 3'-nucleotides. These phosphohydrolase activities are probably involved in the repair of the tRNA 3'-CCA terminus degraded by intracellular RNases

Reactions
tRNA precursor + 2 Cytidine triphosphate + Adenosine triphosphate <=> tRNA with a 3' CCA end + 3 Pyrophosphate
tRNA precursor + Cytidine triphosphate <=> tRNA with a 3' cytidine + Pyrophosphate
tRNA with a 3' cytidine + Cytidine triphosphate <=> tRNA with a 3' CC end + Pyrophosphate
tRNA with a 3' CC end + Adenosine triphosphate <=> tRNA with a 3' CCA end + Pyrophosphate
tRNA precursor + 2 Cytidine triphosphate + Adenosine triphosphate + tRNA with a 3' cytidine + tRNA with a 3' CC end <=> tRNA with a 3' CCA end + 3 Pyrophosphate
A tRNA precursor + 2 Cytidine triphosphate + Adenosine triphosphate => a tRNA with a 3' CCA end + 3 Pyrophosphate

Metabolites
Adenosine triphosphate; Cytidine triphosphate; Pyrophosphate

Gene Ontology
Function: adenyl nucleotide binding; adenyl ribonucleotide binding; adenylyltransferase activity; ATP binding; binding; catalytic activity; nucleic acid binding; nucleoside binding; nucleotidyltransferase activity; purine nucleoside binding; RNA binding; transferase activity; transferase activity, transferring phosphorus-containing groups; tRNA adenylyltransferase activity
Process: cellular macromolecule metabolic process; macromolecule metabolic process; metabolic process; ncRNA metabolic process; RNA metabolic process; RNA processing; tRNA 3'-end processing; tRNA 3'-terminal CCA addition; tRNA metabolic process; tRNA processing

References
PMID 9278503, PMID 3516995, PMID 3009457, PMID 16738553, PMID 15210699, PMID 3533927